Organism: Arabidopsis thaliana
Source: AGRIS AtRegNet

Targets (1):
- PHB (AT2G34710), Homeobox-leucine zipper family protein / lipid-binding START domain-containing protein: direct, Taylor-Teeples et al. 2014, PMID 25533953

Regulon: RAP2.2 regulon
Regulator gene: AT3G14230, uncharacterized protein
